Pathway figure: Effects of Lactobacillus plantarum on small intestinal barrier function and mucosal gene transcription; a randomized double-blind placebo controlled trial
Paper: The effects of Lactobacillus plantarum on small intestinal barrier function and mucosal gene transcription; a randomized double-blind placebo controlled trial. Zlatan Mujagic, et al. Sci Rep. 2017;7:40128. PMC5206730, Figure 7
Candidate Homo sapiens genes, from OCR of the figure and alias matching: VCL, SHE, CTTN, CRK, CRKL, BRAP

Caption: Green and red coloured genes indicate down or upregulation, respectively. Grey indicates the regulation did not reach significance.
